Regulon: MprA regulon
Organism: Serratia proteamaculans 568
Source: RegPrecise 3
Regulator type: Transcription factor
Regulation mode: repressor
Size: 6 genes in 2 operons
Method: comparative genomics reconstruction; positions are relative to the first gene's start codon
Biological process: Multidrug resistance
Effector: 2,4-Dinitrophenol; Carbonyl cyanide m-chlorophenylhydrazone
Regulator family: MarR
Regulator locus tag: Spro_3741
Regulog: MprA - Enterobacteriales

Regulated operons:
- acrA-acrB. Site: ATTCGCGTATGTATGTACCATA at -107 (score 5.4). Genes: acrA (Spro_1127): acriflavin resistance protein A; acrB (Spro_1126): acriflavin resistance protein B.
- mprA-Spro_3742-emrA-emrB. Site: ATTAATCACTATCGTTACTATC at -50 (score 6.1). Genes: mprA (Spro_3741): Transcriptional repressor mprA (EmrR protein); Spro_3742: RND efflux system, outer membrane lipoprotein, NodT family; emrA (Spro_3743): multidrug resistance protein A; emrB (Spro_3744): multidrug resistance protein B.
